Transport systems of one family in the Transporter Classification Database (Putative transport proteins).

Putative porter of 315 aas and 10 TMSs
Example: PP of SAR86 cluster bacterium, SAR86A [Proteobacteria]
Protein: J4WT43 - Putative membrane protein - SAR86 cluster bacterium SAR86A - 10 TMS

Putative porter of 319 aas nad 8 TMSs
Example: PP of Candidatus Actinomarina minuta [Actinobacteria]
Protein: S5DN55 - MedDCM-OCT-S28-C64-cds13 - Candidatus Actinomarina minuta - 8 TMS

Putative porter of 214 aas and 7 TMSs
Example: PP of Chlorobaculum parvum [Chlorobi]
Protein: B3QN68 - Conserved hypothetical membrane protein - Chlorobaculum parvum (strain NCIB 8327) - 7 TMS

Putative porter of 213 aas and 7 TMSs
Example: PP of Oceanicola granulosus [Firmicutes]
Protein: Q2CFB4 - Membrane protein, putative - Oceanicola granulosus HTCC2516 - 7 TMS

Putative porter of 227 aas and 7 TMSs
Example: PP of Herbaspirillum seropedicae [Proteobacteria]
Protein: D8IUH5 - Putative uncharacterized protein - Herbaspirillum seropedicae (strain SmR1) - 7 TMS

Putative porter of 269 aas and 8 TMSs
Example: PP of Janibacter sp. [Actinobacteria]
Protein: A3TJM9 - Putative uncharacterized protein - Janibacter sp. HTCC2649 - 8 TMS

The entry described above is The Putative 7/8 TMS Porter (P7/8P) Family (TC 9.B.108).